1-(9Z,12Z)-octadecadienoyl-sn-glycero-3-phosphate + (9Z)-octadecenoyl-CoA = 1-(9Z,12Z)-octadecadienoyl-2-(9Z)-octadecenoyl-sn-glycero-3-phosphate + CoA
Rhea reaction RHEA:37135

Left side:
- 1-(9Z,12Z)-octadecadienoyl-sn-glycero-3-phosphate [1-linoleoyl-sn-glycero-3-phosphate(2−)]: CHEBI:74547; formula C21H37O7P, charge -2; SMILES CCCCC/C=C\C/C=C\CCCCCCCC(=O)OC[C@@H](O)COP(=O)([O-])[O-]
- (9Z)-octadecenoyl-CoA [oleoyl-CoA(4−)]: CHEBI:57387; formula C39H64N7O17P3S, charge -4; SMILES CCCCCCCC/C=C\CCCCCCCC(=O)SCCNC(=O)CCNC(=O)[C@H](O)C(C)(C)COP(=O)([O-])OP(=O)([O-])OC[C@H]1O[C@@H](n2cnc3c(N)ncnc32)[C@H](O)[C@@H]1OP(=O)([O-])[O-]
Right side:
- 1-(9Z,12Z)-octadecadienoyl-2-(9Z)-octadecenoyl-sn-glycero-3-phosphate [1-linoleoyl-2-oleoyl-sn-glycero-3-phosphate(2−)]: CHEBI:74548; formula C39H69O8P, charge -2; SMILES CCCCC/C=C\C/C=C\CCCCCCCC(=O)OC[C@H](COP(=O)([O-])[O-])OC(=O)CCCCCCC/C=C\CCCCCCCC
- CoA [coenzyme A(4−)]: CHEBI:57287; formula C21H32N7O16P3S, charge -4; SMILES CC(C)(COP(=O)([O-])OP(=O)([O-])OC[C@H]1O[C@@H](n2cnc3c(N)ncnc32)[C@H](O)[C@@H]1OP(=O)([O-])[O-])[C@@H](O)C(=O)NCCC(=O)NCCS
Reaction SMILES (left to right): CCCCC/C=C\C/C=C\CCCCCCCC(=O)OC[C@@H](O)COP(=O)([O-])[O-].CCCCCCCC/C=C\CCCCCCCC(=O)SCCNC(=O)CCNC(=O)[C@H](O)C(C)(C)COP(=O)([O-])OP(=O)([O-])OC[C@H]1O[C@@H](N2C=NC3=C2N=CN=C3N)[C@H](O)[C@@H]1OP(=O)([O-])[O-]>>CCCCC/C=C\C/C=C\CCCCCCCC(=O)OC[C@H](COP(=O)([O-])[O-])OC(=O)CCCCCCC/C=C\CCCCCCCC.CC(C)(COP(=O)([O-])OP(=O)([O-])OC[C@H]1O[C@@H](N2C=NC3=C2N=CN=C3N)[C@H](O)[C@@H]1OP(=O)([O-])[O-])[C@@H](O)C(=O)NCCC(=O)NCCS
Status: approved, chemically balanced.
Gene Ontology function: GO:0003841 1-acylglycerol-3-phosphate O-acyltransferase activity
Specific form of: a 1-acyl-sn-glycero-3-phosphate + an acyl-CoA = a 1,2-diacyl-sn-glycero-3-phosphate + CoA (RHEA:19709)

Enzymes curated in Swiss-Prot (4 proteins, 4 organisms):
- Homo sapiens (Human): LCLAT1, Lysocardiolipin acyltransferase 1 (Q6UWP7; physiological direction left-to-right; experimental; PMID:16620771)
- Danio rerio (Zebrafish) (Brachydanio rerio): lclat1, Lysocardiolipin acyltransferase 1 (Q6NYV8; physiological direction left-to-right; by similarity)
- Gallus gallus (Chicken): LCLAT1, Lysocardiolipin acyltransferase 1 (Q5F3X0; physiological direction left-to-right; by similarity)
- Mus musculus (Mouse): Lclat1, Lysocardiolipin acyltransferase 1 (Q3UN02; physiological direction left-to-right; by similarity)

Literature: PMID:16620771
